BMP signaling pathway via dpp-tkv/put (D.mel)
GO-CAM causal activity model. Organism: Drosophila melanogaster.

Activities:
1. receptor ligand activity, enabled by dpp [direct assay: PMID 12925593]
   input: put [PMID 12925593]; tkv [PMID 12925593]
   occurs in: extracellular region [PMID 1983114]
   part of: BMP signaling pathway [PMID 12925593]
   directly positively regulates (+) step 2 (put BMP receptor activity) [direct assay: PMID 12925593]
2. BMP receptor activity, enabled by put [mutant phenotype: PMID 12925593]
   input: dpp [PMID 12925593]
   occurs in: plasma membrane [FB:FBrf0064404]
   part of: BMP signaling pathway [PMID 12925593]
   directly positively regulates (+) step 3 (tkv BMP receptor activity) [author statement supported by traceable reference: PMID 28130362]
3. BMP receptor activity, enabled by tkv [mutant phenotype: PMID 12925593]
   input: dpp [FB:FBrf0162076]
   occurs in: plasma membrane [FB:FBrf0074149]
   part of: BMP signaling pathway [PMID 12925593]
   directly positively regulates (+) step 5 (Mad co-SMAD binding) [mutant phenotype: PMID 12925593]
4. BMP receptor binding, enabled by Dad [physical interaction: PMID 18588885]
   part of: negative regulation of BMP signaling pathway [PMID 18588885]
   directly negatively regulates (-) step 5 (Mad co-SMAD binding) [mutant phenotype: PMID 18588885]
5. co-SMAD binding, enabled by Mad [physical interaction: PMID 18588885]
   occurs in: cytosol [PMID 8681791]
   part of: BMP signaling pathway [PMID 18588885]
   directly positively regulates (+) step 7 (Mad DNA-binding transcription activator activity, RNA polymerase II-specific) [author statement supported by traceable reference: PMID 28130362]; step 6 (Med DNA-binding transcription activator activity, RNA polymerase II-specific) [direct assay: PMID 20010841]
6. DNA-binding transcription activator activity, RNA polymerase II-specific, enabled by Med [direct assay: FB:FBrf0209559, FB:FBrf0254546, PMID 20010841, PMID 36029115]
   occurs in: nucleus [FB:FBrf0102615, PMID 9502733]
   part of: BMP signaling pathway [FB:FBrf0102615, FB:FBrf0104455, PMID 9502733, PMID 9693372]
7. DNA-binding transcription activator activity, RNA polymerase II-specific, enabled by Mad [direct assay: PMID 11306550, PMID 20010841]
   occurs in: nucleus [PMID 9230443]
   part of: BMP signaling pathway [PMID 20010841]

Gene products: Dad, Mad, Med, dpp, put, tkv